Organism: Homo sapiens

Subunits:
Connector enhancer of kinase suppressor of ras 1 (CNKSR1, UniProt Q969H4). May function as an adapter protein or regulator of Ras signaling pathways.
RAF proto-oncogene serine/threonine-protein kinase (RAF1, UniProt P04049), EC 2.7.11.1. Involved in the transduction of mitogenic signals from the cell membrane to the nucleus. Part of the Ras-dependent signaling pathway from receptors to the nucleus. Protects cells from apoptosis mediated by STK3
Proto-oncogene tyrosine-protein kinase Src (SRC, UniProt P12931), EC 2.7.10.2. ATP + a [protein]-L-tyrosine = ADP + a [protein]-L-tyrosine phosphate

Enzyme or complex: CNK1-SRC-RAF1 complex